1D-myo-inositol 2,4,5-triphosphate + H2O = 1D-myo-inositol 2,5-bisphosphate + phosphate
Rhea reaction RHEA:68320

Left side:
- 1D-myo-inositol 2,4,5-triphosphate [1D-myo-inositol 2,4,5-triphosphate(6−)]: CHEBI:177296; formula C6H9O15P3, charge -6; SMILES O=P([O-])([O-])O[C@H]1[C@@H](O)[C@H](O)[C@@H](OP(=O)([O-])[O-])[C@H](OP(=O)([O-])[O-])[C@H]1O
- H2O [water]: CHEBI:15377; formula H2O, charge 0; SMILES O
Right side:
- 1D-myo-inositol 2,5-bisphosphate [1D-myo-inositol 2,5-bisphosphate(4−)]: CHEBI:177297; formula C6H10O12P2, charge -4; SMILES O=P([O-])([O-])O[C@@H]1[C@H](O)[C@@H](O)[C@H](OP(=O)([O-])[O-])[C@@H](O)[C@@H]1O
- phosphate [hydrogenphosphate]: CHEBI:43474; formula HO4P, charge -2; SMILES O=P([O-])([O-])O
Reaction SMILES (left to right): O=P([O-])([O-])O[C@H]1[C@@H](O)[C@H](O)[C@@H](OP(=O)([O-])[O-])[C@H](OP(=O)([O-])[O-])[C@H]1O.[H]O[H]>>O=P([O-])([O-])O[C@@H]1[C@H](O)[C@@H](O)[C@H](OP(=O)([O-])[O-])[C@@H](O)[C@@H]1O.O=P([O-])([O-])O
Status: approved, chemically balanced.
Cross-references: EcoCyc RXN-17490; MetaCyc RXN-17490

Enzymes curated in Swiss-Prot (1 proteins, 1 organisms):
- Escherichia coli (strain K12): appA, Phytase AppA (P07102; physiological direction left-to-right; experimental; PMID:11035187)

Literature: PMID:11035187
